One subsystem of Kulyashov2020 - Genome-Scale Metabolic Model for Geobacillus icigianus (BioModels BIOMD0000001091), a genome-scale metabolic model of Geobacillus icigianus: 9 reactions and 21 genes.
The model assigns no subsystems; reactions are grouped by the KEGG pathway of their KEGG reaction, so a group may be only a fragment of its pathway.

- Acetyl-CoA + L-Serine → O-Acetyl-L-serine + CoA in the cytosol. acetyl-CoA:L-serine O-acetyltransferase (EC 2.3.1.30), encoded by EP10_11885 and KFX32753.1. Rhea 24563; KEGG R00586; MetaNetX MNXR104275.
- O-Acetyl-L-serine + H2S → Acetate + L-Cysteine in the cytosol. O3-acetyl-L-serine:hydrogen-sulfide 2-amino-2-carboxyethyltransferase (EC 2.5.1.47, 2.5.1.65), encoded by EP10_00470 and EP10_14950 and KFX31542.1 and KFX36743.1 and KFX36247.1. Rhea 14832; KEGG R00897; MetaNetX MNXR97007.
- ATP + Sulfate ⇌ APS + PPi in the cytosol. ATP:sulfate adenylyltransferase (EC 2.7.7.4), encoded by EP10_10525. Rhea 18136; KEGG R00529; MetaNetX MNXR104240.
- APS + ATP ⇌ ADP + H+ + 3-phosphoadenylylsulfate in the cytosol. ATP:adenylylsulfate 3'-phosphotransferase (EC 2.7.1.25), encoded by KFX32986.1 and EP10_10530. KEGG R00509; MetaNetX MNXR95159.
- 3-phosphoadenylylsulfate + trdrd → H+ + Adenosine 3-5-bisphosphate + Sulfite + trdox in the cytosol. adenosine 3',5'-bisphosphate,sulfite:oxidized-thioredoxin oxidoreductase (3'-phosphoadenosine-5'-phosphosulfate -forming) (EC 1.8.4.8), encoded by EP10_10520. KEGG R02021; MetaNetX MNXR102376.
- 3 H2O + H2S + 3 NADP ⇌ 3 H+ + 3 NADPH + Sulfite in the cytosol. hydrogen-sulfide:NADP+ oxidoreductase (EC 1.8.2.2, 1.8.1.2), encoded by EP10_16015 and KFX31372.1 and EP10_16020. Rhea 13804, 13803; KEGG R00858; MetaNetX MNXR104650.
- FMNH2 + methanesulfonate + O2 → Formaldehyde + FMN + H2O + H+ + Sulfite in the cytosol. FMNH2-dependent monooxygenase (methanesulfonate) (EC 1.14.14.34), encoded by EP10_09730 and EP10_02815 and KFX35743.1 and KFX33327.1. Rhea 29308, 29310; KEGG R10206; MetaNetX MNXR99487.
- L-Homoserine + Succinyl-CoA → CoA + O-Succinyl-L-homoserine in the cytosol. Succinyl-CoA:L-homoserine O-succinyltransferase (EC 2.3.1.46), encoded by EP10_11215 and KFX32863.1. Rhea 22009, 22011; KEGG R01777; MetaNetX MNXR100741.
- H2S + O-Succinyl-L-homoserine → Homocysteine + Succinate in the cytosol. O4-succinyl-L-homoserine:hydrogen sulfide S-(3-amino-3-carboxypropyl)transferase (EC 2.5.1.48, 2.5.1.-), encoded by EP10_02995. Rhea 27829; KEGG R01288; MetaNetX MNXR138828, MNXR104382.

Subsystem: Sulfur metabolism